A human gene variant entry

Variations:
* mutations; OmimVar: 163890

Networks:
* Dopamine and serotonin metabolism (nt06028)
* Parkinson disease (nt06463)
* Pathways of neurodegeneration (nt06466)
* Unfolded protein response (nt06534)

Diseases:
* Parkinson disease (H00057)

Name of this variant: SNCA mutation
KEGG variant 6622v1, Homo sapiens
Type: 
Gene: SNCA  synuclein alpha

References:
* Athanassiadou A et al. Genetic analysis of families with Parkinson disease that carry the Ala53Thr mutation in the gene encoding alpha-synuclein. Am J Hum Genet 65:555-8 (1999) doi:10.1086/302486
* Kruger R et al. Ala30Pro mutation in the gene encoding alpha-synuclein in Parkinson's disease. Nat Genet 18:106-8 (1998) PMID:9462735
* Lesage S et al. G51D alpha-synuclein mutation causes a novel parkinsonian-pyramidal syndrome. Ann Neurol 73:459-71 (2013) doi:10.1002/ana.23894
